Glycerophospholipid metabolism in Nitrosococcus oceani (strain ATCC 19707 / BCRC 17464 / JCM 30415 / NCIMB 11848 / C-107)

Class: Membrane lipid metabolism

Member: Glycerol-3-phosphate dehydrogenase [NAD(P)+], gene gpsA (Noc_0035), UniProt Q3JF19, EC 1.1.1.94
  dihydroxyacetone phosphate + NADH + H(+) => sn-glycerol 3-phosphate + NAD(+) [RHEA:11092]
  dihydroxyacetone phosphate + NADPH + H(+) => sn-glycerol 3-phosphate + NADP(+) [RHEA:11096]
  Location: Cytoplasm
  Evidence for the pathway: by sequence model
